wwox (ZFIN:ZDB-GENE-040426-858)
GO-CAM causal activity model. Organism: Danio rerio.

Annotated activities:
- wwox acts causally upstream of or within intracellular calcium ion homeostasis [PMID 25649963]